triketide pyrone (cpd22977) in ModelSEED biochemistry

formula C10H14O3, charge 0, mass 182.0; SMILES CCCCCc1cc(=O)cc(O)o1; InChIKey NREQDHCIDLRPPW-UHFFFAOYSA-N

Synonyms: 4-hydroxy-6-pentyl-2-pyran-2-one; 4-hydroxy-6-pentylpyran-2-one; PDAL; pentyl diacetic acid lactone; pentyldiacetic acid lactone

MetaCyc CPD-11507; ChEBI 66958

Formed in:
- 2 H+ + 2 Malonyl-CoA + Hexanoyl-CoA <=> 3 CoA + 2 CO2 + triketide pyrone (rxn21043, EC 2.3.1.-)
Consumed in:
- CoA + triketide pyrone => 3,5-dioxodecanoyl-CoA (rxn43626)